Ortholog: GDNF family receptor alpha
KEGG ortholog K19895
Symbol: GFRA

[Functional classification]
  KEGG Orthology (KO) > Brite Hierarchies > Protein families: signaling and cellular processes > Glycosylphosphatidylinositol (GPI)-anchored proteins
  Glycosylphosphatidylinositol (GPI)-anchored proteins > Receptors

[Genes in model organisms]
  Homo sapiens (human): GFRA1, GFRA2, GFRA3, GFRA4
  Mus musculus (house mouse): Gfra1, Gfra2, Gfra3, Gfra4
  Rattus norvegicus (rat): Gfra2, Gfra1, Gfra4, Gfra3
  Danio rerio (zebrafish): gfra4a, gfra2a, gfra3, gfra4b, gfra1a, gfra1b

[Cross-references]
  GO: 0016167

[References]
  Jing S et al. GDNF-induced activation of the ret protein tyrosine kinase is mediated by GDNFR-alpha, a novel receptor for GDNF. Cell 85:1113-24 (1996) PMID:8674117
